Relations of Homo sapiens MTTP in Comparative Toxicogenomics Database, through Pathway Commons
This database curates links between chemicals and genes. Its gene-to-gene pairs are inferred by rule, often only because both genes are linked to the same chemical, so the cited papers may not show a direct effect.

MTTP has its expression controlled by TNF [PMID 30547786].
MTTP is affected by (+)-taxifolin [PMID 15380446]; 17beta-estradiol [PMID 20106945, 32622090]; 2,3,7,8-tetrachlorodibenzodioxine [PMID 19770486, 20106945, 21632981, 27618130]; 4,4'-sulfonyldiphenol [PMID 30616060, 30660906]; 5-fluorouracil [PMID 32535746]; CDN1163 [PMID 34516972]; GW 4064 [PMID 30611723]; GW 7647 [PMID 30611723]; Gold [PMID 28433809]; N,N,N',N'-tetrakis(2-pyridylmethyl)ethylenediamine [PMID 19637192]; N-benzyloxycarbonyl-L-leucyl-L-leucyl-L-leucinal [PMID 34516972]; O-methyleugenol [PMID 32234424]; Rosiglitazone [PMID 21515302, 35337807]; S-(1,2-dichlorovinyl)-L-cysteine [PMID 35811015]; Zinc deficiency [PMID 19637192]; acetylsalicylic acid [PMID 27089845]; acrylamide [PMID 32763439]; aflatoxin B1 [PMID 20106945, 21632981, 21641981, 22100608, 27153756]; allopurinol [PMID 32535746]; amiodarone [PMID 27089845]; atazanavir sulfate [PMID 33819548]; atorvastatin [PMID 10357840]; bafilomycin A1 [PMID 34516972]; benzo[a]pyrene [PMID 21632981, 27901495, 32234424]; benzo[a]pyrene diol epoxide I [PMID 26238291].
MTTP is affected by bisphenol A [PMID 25594700, 28483554, 30903817, 31352104, 31601247, 34585602]; bosentan [PMID 29761207]; cadmium atom [PMID 34516972]; chenodeoxycholic acid [PMID 33819548]; chloroquine [PMID 34516972]; clofibrate [PMID 27089845]; copper(II) sulfate [PMID 19549813]; cyclosporin A [PMID 19770486, 20106945, 21163907, 21632981, 25562108, 27089845 and 2 more]; cylindrospermopsin [PMID 24921660]; cyproconazole [PMID 29995386]; deoxycholic acid [PMID 27089845, 33819548]; dicrotophos [PMID 28302478]; enilconazole [PMID 32201337]; entinostat [PMID 27188386]; fulvestrant [PMID 31601247]; glycochenodeoxycholic acid [PMID 33819548]; glycocholic acid [PMID 33819548]; glycodeoxycholic acid [PMID 33819548]; hexadecanoic acid [PMID 30547786, 36347319, 38092172]; indinavir [PMID 32535746]; indometacin [PMID 32535746]; isosilybin [PMID 36347319]; lead(0) [PMID 28903495]; lipopolysaccharide [PMID 35811015]; nefazodone [PMID 33819548].
MTTP is affected by nickel atom [PMID 14575637]; oleic acid [PMID 30547786, 30611723, 32918399, 36347319, 38092172]; paracetamol [PMID 21420995, 22230336, 29067470, 33819548]; perfluorobutanesulfonic acid [PMID 35337807]; perfluorobutyric acid [PMID 35337807]; perfluorodecanoic acid [PMID 35337807]; perfluorododecanoic acid [PMID 35337807]; perfluoroheptanoic acid [PMID 35337807]; perfluorohexanesulfonic acid [PMID 21705711, 35337807]; perfluorohexanoic acid [PMID 35337807]; perfluorooctane-1-sulfonic acid [PMID 21705711, 35337807]; perfluorooctanesulfonamide [PMID 35337807]; perfluorooctanoic acid [PMID 17681415, 30657992, 35337807]; perfluoroundecanoic acid [PMID 35337807]; poly(ethylene imine) [PMID 28433809]; polychlorobiphenyl [PMID 21334430]; quercetin [PMID 21632981, 25875015]; rifampicin [PMID 32535746]; sodium arsenite [PMID 28589171, 29301061]; sorafenib [PMID 32918399]; sulfluramid [PMID 35337807]; sulindac [PMID 32535746]; tartrazine [PMID 33819548]; tetracycline [PMID 24489787, 27089845]; thapsigargin [PMID 32535746, 34516972].
MTTP is affected by tolcapone [PMID 29688484]; trichostatin A [PMID 14575637]; troglitazone [PMID 32535746]; tuberostemonine [PMID 37236577]; tunicamycin [PMID 32535746]; valproic acid [PMID 17963808, 23179753, 25979313, 27089845, 27188386, 29501571].